Feist2007_EcMetabol_flux1 (BioModels MODEL3023609334): Oxidative Phosphorylation
Organism: Escherichia coli
52 reactions and 94 genes.

reaction | equation | compartment | EC | gene rule | PMID
ATPS4rpp: ATP synthase four protons for one ATP periplasm | ADP [cytosol] + Phosphate [cytosol] + 4 H [periplasm] <=> ATP [cytosol] + 3 H [cytosol] + H2O [cytosol] | several | 3.6.3.14 | ((atpF and atpE and atpB) and (atpC and atpD and atpG and atpA and atpH)) or ((atpF and atpE and atpB) and (atpC and atpD and atpG and atpA and atpH) and atpI) | -
CRNBTCT: gamma butyrobetainyl CoA carnitine CoA transferase | gamma butyrobetainyl CoA + L Carnitine <=> L Carnitinyl CoA + gamma butyrobetaine | cytosol | 2.8.3.21 | caiB | -
CRNCAR: carnitine CoA racemase | L Carnitinyl CoA <=> D carnitinyl CoA | cytosol | 5.1.1 | caiD | -
CRNCBCT: crotonobetainyl CoA carnitine CoA transferase | L Carnitine + crotonobetainyl CoA <=> L Carnitinyl CoA + crotonobetaine | cytosol | 2.8.3.21 | caiB | -
CRNCDH: Carnityl CoA dehydratse | L Carnitinyl CoA <=> crotonobetainyl CoA + H2O | cytosol | 4.2.1.149 | caiD | -
CTBTCAL2: Crotonobetaine CoA Ligase | ATP + CoA + crotonobetaine => ADP + crotonobetainyl CoA + Phosphate | cytosol | - | caiC | -
CRNCAL2: Carnitine CoA Ligase | ATP + CoA + L Carnitine => ADP + L Carnitinyl CoA + Phosphate | cytosol | - | caiC | -
CRNDCAL2: D Carnitine CoA Ligase | ATP + CoA + D Carnitine => ADP + D carnitinyl CoA + Phosphate | cytosol | - | caiC | -
CYTBDpp: cytochrome oxidase bd ubiquinol 8 2 protons periplasm | 2 H [cytosol] + 0.5 O2 [cytosol] + Ubiquinol 8 [cytosol] => H2O [cytosol] + Ubiquinone 8 [cytosol] + 2 H [periplasm] | several | - | (appC and appB) or (cydA and cydB) | -
CYTBO3_4pp: cytochrome oxidase bo3 ubiquinol 8 4 protons periplasm | 4 H [cytosol] + 0.5 O2 [cytosol] + Ubiquinol 8 [cytosol] => H2O [cytosol] + Ubiquinone 8 [cytosol] + 4 H [periplasm] | several | - | cyoD and cyoC and cyoB and cyoA | -
FDH4pp: formate dehydrogenase quinone 8 periplasm | 2 H [cytosol] + Ubiquinone 8 [cytosol] + Formate [periplasm] => CO2 [cytosol] + Ubiquinol 8 [cytosol] + H [periplasm] | several | 1.2.2.1 | (fdoI and fdoH and fdoG) or (fdnG and fdnH and fdnI) | -
G3PD5: glycerol 3 phosphate dehydrogenase ubiquinone 8 | Glycerol 3 phosphate + Ubiquinone 8 => Dihydroxyacetone phosphate + Ubiquinol 8 | cytosol | 1.1.99.5 | (glpA and glpB and glpC) or glpD | -
GLCDpp: Glucose dehydrogenase ubiquinone 8 as acceptor periplasm | Ubiquinone 8 [cytosol] + D Glucose [periplasm] + H2O [periplasm] => Ubiquinol 8 [cytosol] + D Gluconate [periplasm] + H [periplasm] | several | - | yliI or gcd | -
HYD1pp: hydrogenase ubiquinone 8 2 protons periplasm | 2 H [cytosol] + H2 [cytosol] + Ubiquinone 8 [cytosol] => Ubiquinol 8 [cytosol] + 2 H [periplasm] | several | 1.18.99.1 | (hyaA and hyaB and hyaC) or (hybC and hybO) or (hycG and hycF and hycE and hycD and hycC and hycB) | -
LDH_D2: D lactate dehydrogenase | D Lactate + Ubiquinone 8 => Pyruvate + Ubiquinol 8 | cytosol | 1.1.2.4 | dld | -
POX: pyruvate oxidase | H2O + Pyruvate + Ubiquinone 8 => Acetate + CO2 + Ubiquinol 8 | cytosol | 1.2.2.2 | poxB | -
L_LACD2: L Lactate dehydrogenase ubiquinone | L Lactate + Ubiquinone 8 => Pyruvate + Ubiquinol 8 | cytosol | 1.1.2.3 | lldD | -
NADH16pp: NADH dehydrogenase ubiquinone 8 3 protons periplasm | 4 H [cytosol] + Nicotinamide adenine dinucleotide reduced [cytosol] + Ubiquinone 8 [cytosol] => NAD+ [cytosol] + Ubiquinol 8 [cytosol] + 3 H [periplasm] | several | 1.6.5.3 | nuoN and nuoM and nuoL and nuoK and nuoJ and nuoI and nuoH and nuoG and nuoF and nuoE and nuoC and nuoB and nuoA | -
NADH5: NADH dehydrogenase ubiquinone 8 | H + Nicotinamide adenine dinucleotide reduced + Ubiquinone 8 => NAD+ + Ubiquinol 8 | cytosol | 1.6.5.3 | ndh | -
NADPHQR2: NADPH Quinone Reductase Ubiquinone 8 | H + Nicotinamide adenine dinucleotide phosphate reduced + Ubiquinone 8 => NADP+ + Ubiquinol 8 | cytosol | 1.6.99.6 | mdaB | -
NADTRHD: NAD transhydrogenase | NAD+ + Nicotinamide adenine dinucleotide phosphate reduced => Nicotinamide adenine dinucleotide reduced + NADP+ | cytosol | 1.6.1.1, 1.6.1.2, 1.6.1.3 | sthA or (pntB and pntA) | -
NO3R1pp: Nitrate reductase Ubiquinol 8 periplasm | 2 H [cytosol] + Nitrate [cytosol] + Ubiquinol 8 [cytosol] => H2O [cytosol] + Nitrite [cytosol] + Ubiquinone 8 [cytosol] + 2 H [periplasm] | several | 1.7.99.4 | (narV and narW and narY and narZ) or (narG and narH and narJ and narI) | -
NTRIR2x: nitrite Reductase NADH | 5 H + 3 Nicotinamide adenine dinucleotide reduced + Nitrite => 2 H2O + 3 NAD+ + Ammonium | cytosol | 1.7.1.15, 1.7.1.4 | nirB and nirD | -
PPK2r: polyphosphate kinase | ATP + Diphosphate <=> ADP + Inorganic triphosphate | cytosol | 2.7.4.1 | ppk | -
PPKr: polyphosphate kinase | ATP + Phosphate <=> ADP + Diphosphate | cytosol | 2.7.4.1 | ppk | -
QMO2: quinol monooxygenase Ubiquinol 8 | 2 O2 + Ubiquinol 8 => 2 H + 2 Superoxide anion + Ubiquinone 8 | cytosol | - | ygiN | -
SUCDi: succinate dehydrogenase irreversible | Ubiquinone 8 + Succinate => Fumarate + Ubiquinol 8 | cytosol | 1.3.99.1 | sdhC and sdhD and sdhA and sdhB | -
THD2pp: NAD P transhydrogenase periplasm | Nicotinamide adenine dinucleotide reduced [cytosol] + NADP+ [cytosol] + 2 H [periplasm] => 2 H [cytosol] + NAD+ [cytosol] + Nicotinamide adenine dinucleotide phosphate reduced [cytosol] | several | 1.6.1.1 | pntB and pntA | -
TRDR: thioredoxin reductase NADPH | H + Nicotinamide adenine dinucleotide phosphate reduced + Oxidized thioredoxin => NADP+ + Reduced thioredoxin | cytosol | 1.8.1.9 | (trxA and (trxB and trxB)) or trxC | -
CYTBD2pp: cytochrome oxidase bd menaquinol 8 2 protons periplasm | 2 H [cytosol] + Menaquinol 8 [cytosol] + 0.5 O2 [cytosol] => H2O [cytosol] + Menaquinone 8 [cytosol] + 2 H [periplasm] | several | - | appC and appB | -
FDH5pp: Formate Dehydrogenase menaquinone 8 periplasm | 2 H [cytosol] + Menaquinone 8 [cytosol] + Formate [periplasm] => CO2 [cytosol] + Menaquinol 8 [cytosol] + H [periplasm] | several | 1.2.2.1 | (fdnG and fdnH and fdnI) or (fdoI and fdoH and fdoG) | -
DMSOR1: Dimethyl sulfoxide reductase Menaquinol 8 | Dimethyl sulfoxide + Menaquinol 8 => Dimethyl sulfide + H2O + Menaquinone 8 | cytosol | - | (ynfE and ynfF and ynfG and ynfH) or (dmsA and dmsB and dmsC) | -
G3PD6: glycerol 3 phosphate dehydrogenase menaquinone 8 | Glycerol 3 phosphate + Menaquinone 8 => Dihydroxyacetone phosphate + Menaquinol 8 | cytosol | 1.1.99.5 | glpA and glpB and glpC | -
DMSOR1pp: Dimethyl sulfoxide reductase Menaquinol 8 periplasm | Menaquinol 8 [cytosol] + Dimethyl sulfoxide [periplasm] => Menaquinone 8 [cytosol] + Dimethyl sulfide [periplasm] + H2O [periplasm] | several | - | torZ and torY | -
HYD2pp: Hydrogenase menaquinone8 2 protons periplasm | 2 H [cytosol] + H2 [cytosol] + Menaquinone 8 [cytosol] => Menaquinol 8 [cytosol] + 2 H [periplasm] | several | 1.18.99.1 | (hyaA and hyaB and hyaC) or (hybC and hybO) | -
NO3R2pp: Nitrate reductase Menaquinol 8 periplasm | 2 H [cytosol] + Menaquinol 8 [cytosol] + Nitrate [cytosol] => H2O [cytosol] + Menaquinone 8 [cytosol] + Nitrite [cytosol] + 2 H [periplasm] | several | - | (narV and narW and narY and narZ) or (narG and narH and narJ and narI) | -
L_LACD3: L Lactate dehydrogenase menaquinone | L Lactate + Menaquinone 8 => Menaquinol 8 + Pyruvate | cytosol | 1.1.2.3 | lldD | -
QMO3: quinol monooxygenase menaquinol 8 | Menaquinol 8 + 2 O2 => 2 H + Menaquinone 8 + 2 Superoxide anion | cytosol | - | ygiN | -
NADH10: NADH dehydrogenase menaquinone 8 0 protons | H + Menaquinone 8 + Nicotinamide adenine dinucleotide reduced => Menaquinol 8 + NAD+ | cytosol | 1.6.5.3 | ndh | -
TMAOR1: Trimethylamine N oxide reductase menaquinol 8 | H + Menaquinol 8 + Trimethylamine N oxide => H2O + Menaquinone 8 + trimethylamine | cytosol | - | (ynfE and ynfF and ynfG and ynfH) or (dmsA and dmsB and dmsC) | -
NADH17pp: NADH dehydrogenase menaquinone 8 3 protons periplasm | 4 H [cytosol] + Menaquinone 8 [cytosol] + Nicotinamide adenine dinucleotide reduced [cytosol] => Menaquinol 8 [cytosol] + NAD+ [cytosol] + 3 H [periplasm] | several | 1.6.5.3 | nuoN and nuoM and nuoL and nuoK and nuoJ and nuoI and nuoH and nuoG and nuoF and nuoE and nuoC and nuoB and nuoA | -
TMAOR1pp: Trimethylamine N oxide reductase menaquinol 8 periplasm | Menaquinol 8 [cytosol] + H [periplasm] + Trimethylamine N oxide [periplasm] => Menaquinone 8 [cytosol] + H2O [periplasm] + trimethylamine [periplasm] | several | - | (torZ and torY) or (torC and torA) | -
NADPHQR3: NADPH Quinone Reductase Menaquinone 8 | H + Menaquinone 8 + Nicotinamide adenine dinucleotide phosphate reduced => Menaquinol 8 + NADP+ | cytosol | 1.6.99.6 | mdaB | -
DMSOR2: Dimethyl sulfoxide reductase Demethylmenaquinol 8 | 2 Demethylmenaquinol 8 + Dimethyl sulfoxide => 2 Demethylmenaquinone 8 + Dimethyl sulfide + H2O | cytosol | - | dmsA and dmsB and dmsC | -
G3PD7: glycerol 3 phosphate dehydrogenase demethylmenaquinone 8 | 2 Demethylmenaquinone 8 + Glycerol 3 phosphate => 2 Demethylmenaquinol 8 + Dihydroxyacetone phosphate | cytosol | 1.1.99.5 | glpA and glpB and glpC | -
DMSOR2pp: Dimethyl sulfoxide reductase Demethylmenaquinol 8 periplasm | 2 Demethylmenaquinol 8 [cytosol] + Dimethyl sulfoxide [periplasm] => 2 Demethylmenaquinone 8 [cytosol] + Dimethyl sulfide [periplasm] + H2O [periplasm] | several | - | torZ and torY | -
HYD3pp: Hydrogenase Demethylmenaquinone 8 2 protons periplasm | 2 Demethylmenaquinone 8 [cytosol] + 2 H [cytosol] + H2 [cytosol] => 2 Demethylmenaquinol 8 [cytosol] + 2 H [periplasm] | several | 1.18.99.1 | (hyaA and hyaB and hyaC) or (hybC and hybO) | -
TMAOR2: Trimethylamine N oxide reductase demethylmenaquinol 8 | 2 Demethylmenaquinol 8 + H + Trimethylamine N oxide => 2 Demethylmenaquinone 8 + H2O + trimethylamine | cytosol | - | dmsA and dmsB and dmsC | -
NADH18pp: NADH dehydrogenase demethylmenaquinone 8 3 protons periplasm | 2 Demethylmenaquinone 8 [cytosol] + 4 H [cytosol] + Nicotinamide adenine dinucleotide reduced [cytosol] => 2 Demethylmenaquinol 8 [cytosol] + NAD+ [cytosol] + 3 H [periplasm] | several | 1.6.5.3 | nuoN and nuoM and nuoL and nuoK and nuoJ and nuoI and nuoH and nuoG and nuoF and nuoE and nuoC and nuoB and nuoA | -
TMAOR2pp: Trimethylamine N oxide reductase demethylmenaquinol 8 periplasm | 2 Demethylmenaquinol 8 [cytosol] + H [periplasm] + Trimethylamine N oxide [periplasm] => 2 Demethylmenaquinone 8 [cytosol] + H2O [periplasm] + trimethylamine [periplasm] | several | - | (torZ and torY) or (torC and torA) | -
NADH9: NADH dehydrogenase demethylmenaquinone 8 0 protons | 2 Demethylmenaquinone 8 + H + Nicotinamide adenine dinucleotide reduced => 2 Demethylmenaquinol 8 + NAD+ | cytosol | 1.6.5.3 | ndh | -
NADPHQR4: NADPH Quinone Reductase 2 Demethylmenaquinone 8 | 2 Demethylmenaquinone 8 + H + Nicotinamide adenine dinucleotide phosphate reduced => 2 Demethylmenaquinol 8 + NADP+ | cytosol | 1.6.99.6 | mdaB | -